Inactivation of Retinoblastoma Protein in Uveal Melanoma by Phosphorylation of Sites in the COOH-Terminal Region
Inactivation of Retinoblastoma Protein in Uveal Melanoma by Phosphorylation of Sites in the COOH-Terminal Region. Milam A. Brantley, et al. Cancer Res. ;60(16):4320-4323. PMC5395201, F3

Overexpression of cyclin D may disrupt the Rb pathway at several points: (a) it competes with p16 for interaction with cdk4/6, which then becomes activated to phosphorylate Rb (top); (b) cyclin D-cdk4/6 complexes sequester the cdk inhibitors p21 and p27 so that they are unavailable to block cdk2 (bottom). Cyclin E-cdk2 can then act downstream of Rb to initiate cell cycle progression into S phase. See text for details.

Possible Homo sapiens genes, matched automatically to the figure's text: CDK6, CDK4, CDK2
